# (gibberellin-1),2-oxoglutarate:oxygen oxidoreductase (2beta-hydroxylating)
KEGG reaction R06344

## Equation
Gibberellin A29 <=> Gibberellin A29-catabolite

## Compounds
  Gibberellin A29 (C06096, C19H24O6)
  Gibberellin A29-catabolite (C11855, C19H22O6)

## Substrate-product pairs
  Gibberellin A29 / Gibberellin A29-catabolite (RC01623)

## Pathways
  Diterpenoid biosynthesis (map00904)

## Enzymes
  gibberellin 2beta-dioxygenase (EC 1.14.11.13)

## Orthologs
  gibberellin 2beta-dioxygenase (GA2ox, K04125): Arabidopsis GA2OX6, GA2OX2, GA2OX4, GA2OX7, ATGA2OX1, ATGA2OX3, AT3G47190, GA2OX8, AT5G58660

## Comment
  GA2OX3
